Aspidin
KEGG compound C10672

[Properties]
  Formula: C25H32O8
  Exact mass: 460.2097
  Mol weight: 460.52

[Classification]
  Phytochemical compounds > Polyketides > Others > Phloroglucinols

[Cross-references]
  CAS: 584-28-1
  PubChem: 12855
  ChEBI: 2883
  KNApSAcK: C00002690
  J-GLOBAL: J13.669G
